Relations of Homo sapiens ZBED3 in Comparative Toxicogenomics Database, through Pathway Commons
This database curates links between chemicals and genes. Its gene-to-gene pairs are inferred by rule, often only because both genes are linked to the same chemical, so the cited papers may not show a direct effect.

ZBED3 has its expression controlled by INS [PMID 28628672]; NOG [PMID 27188386]; TGFB1 [PMID 30165855].
ZBED3 is affected by 17beta-estradiol [PMID 30165855]; 3-isobutyl-1-methyl-7H-xanthine [PMID 28628672]; Delta(9)-tetrahydrocannabinol [PMID 29691375]; N(alpha)-methyl-L-tryptophan [PMID 31054353]; aflatoxin B1 [PMID 20106945, 22100608, 27153756]; amiodarone [PMID 19774075]; aristolochic acid A [PMID 33212167]; atrazine [PMID 22378314]; avobenzone [PMID 31016361]; benzo[a]pyrene [PMID 32234424]; butanal [PMID 26079696]; cisplatin [PMID 27392435]; copper(II) sulfate [PMID 19549813]; crotonaldehyde [PMID 20471460]; cyclosporin A [PMID 20106945, 25562108]; dexamethasone [PMID 25047013, 28628672]; dicrotophos [PMID 28302478]; dorsomorphin [PMID 27188386]; indometacin [PMID 28628672]; iron dichloride [PMID 35984750]; nickel atom [PMID 24768652, 25583101]; phenobarbital [PMID 19159669]; quercetin [PMID 21632981]; sodium arsenite [PMID 34032870]; urethane [PMID 28818685].
ZBED3 is affected by valproic acid [PMID 17292431, 19101580, 20546886, 23179753, 24935251, 25979313 and 4 more]; vorinostat [PMID 27188386].